Organism: Lactobacillus plantarum WCFS1
Source: RegPrecise 3
Regulator type: RNA regulatory element
Size: 1 genes in 1 operons
Method: comparative genomics reconstruction; positions are relative to the first gene's start codon

Regulated operons:
- rplS. Element: CGATGTTCCGCTGAC... at -54 (score 35.3). Genes: rplS (lp_1640): LSU ribosomal protein L19p.

Regulon: L19_leader regulon
Biological process: Ribosome biogenesis
Regulator family: RF00556
Regulog: L19_leader - Lactobacillaceae
